# FRUIT_VALVE

Organism: Arabidopsis thaliana
Source: PlantGSEA

PO:0000033 fruit valve

Genes (15):
- SK4 (SKP1-like 4)
- SK3 (SKP1-like 3)
- TT10 (Laccase/Diphenol oxidase family protein)
- LAC2 (laccase 2)
- AT1G77200 (Integrase-type DNA-binding superfamily protein)
- AT5G42190 (E3 ubiquitin ligase SCF complex subunit SKP1/ASK1 family protein)
- SK11 (SKP1-like 11)
- LAC12 (laccase 12)
- SK19 (SKP1-like 19)
- AT2G22760 (basic helix-loop-helix (bHLH) DNA-binding superfamily protein)
- SK15 (SKP1-like 15)
- VSP1 (vegetative storage protein 1)
- SK9 (SKP1-like 9)
- SKP1 (S phase kinase-associated protein 1)
- IRX12 (Laccase/Diphenol oxidase family protein)

Authors: TAIR workers
Collection: PO
